G cgb00290 in Corynebacterium glutamicum ATCC 13032
Subsystem of iCBG21FR (BioModels MODEL2102050001), a genome-scale metabolic model of Corynebacterium glutamicum ATCC 13032. It holds 15 reactions and 17 genes.

1. Aspartate transaminase, EC 2.6.1.1
   2-Oxoglutarate + L-Aspartate <=> L-Glutamate + Oxaloacetate  (cytosol)
   Genes: lcl_NC_006958_1_prot_WP_003862691_1_2717 or lcl_NC_006958_1_prot_WP_006285864_1_2478 or lcl_NC_006958_1_prot_WP_011014123_1_1070

2. Isoleucine transaminase, EC 2.6.1.42
   2-Oxoglutarate + L-Isoleucine <=> L-Glutamate + (S)-3-Methyl-2-oxopentanoate  (cytosol)
   Genes: lcl_NC_006958_1_prot_WP_011014956_1_2095

3. Leucine transaminase, EC 2.6.1.42, 2.6.1.67, 2.6.1.6
   L-Leucine + 2-Oxoglutarate <=> L-Glutamate + 4-Methyl-2-oxopentanoate  (cytosol)
   Genes: lcl_NC_006958_1_prot_WP_011014956_1_2095

4. Valine transaminase, EC 2.6.1.42, 2.6.1.6
   2-Oxoglutarate + L-Valine <=> L-Glutamate + 3-Methyl-2-oxobutanoate  (cytosol)
   Genes: lcl_NC_006958_1_prot_WP_011014956_1_2095

5. 2-isopropylmalate synthase, EC 2.3.3.13
   Acetyl-CoA + 3-Methyl-2-oxobutanoate + H2O => Coenzyme A + 3-Carboxy-3-hydroxy-4-methylpentanoate + H+  (cytosol)
   Genes: lcl_NC_006958_1_prot_WP_015439406_1_248

6. 2-isopropylmalate hydratase, EC 4.2.1.33
   2-Isopropylmaleate + H2O <=> 3-Carboxy-3-hydroxy-4-methylpentanoate  (cytosol)
   Genes: lcl_NC_006958_1_prot_WP_011014281_1_1274 and lcl_NC_006958_1_prot_WP_011014282_1_1275

7. 3-isopropylmalate dehydrogenase, EC 1.1.1.85
   3-Carboxy-2-hydroxy-4-methylpentanoate + Nicotinamide adenine dinucleotide => Nicotinamide adenine dinucleotide - reduced + H+ + 3-Carboxy-4-methyl-2-oxopentanoate  (cytosol)
   Genes: lcl_NC_006958_1_prot_WP_011014258_1_1248

8. 3-isopropylmalate dehydratase, EC 4.2.1.33
   3-Carboxy-2-hydroxy-4-methylpentanoate <=> 2-Isopropylmaleate + H2O  (cytosol)
   Genes: lcl_NC_006958_1_prot_WP_011014281_1_1274 and lcl_NC_006958_1_prot_WP_011014282_1_1275

9. Ketol-acid reductoisomerase (2-Acetolactate), EC 1.1.1.86
   H+ + (S)-2-Aceto-2-hydroxybutanoate + Nicotinamide adenine dinucleotide phosphate - reduced <=> (R)-2,3-Dihydroxy-3-methylpentanoate + Nicotinamide adenine dinucleotide phosphate  (cytosol)
   Genes: lcl_NC_006958_1_prot_WP_003854117_1_1236

10. Dihydroxy-acid dehydratase (2,3-dihydroxy-3-methylpentanoate), EC 4.2.1.9
   (R)-2,3-Dihydroxy-3-methylpentanoate => (S)-3-Methyl-2-oxopentanoate + H2O  (cytosol)
   Genes: lcl_NC_006958_1_prot_WP_003854128_1_1231 or lcl_NC_006958_1_prot_WP_051090343_1_452

11. L-serine deaminase, EC 4.3.1.17, 4.3.1.19, 4.3.1.15
   L-Serine => Pyruvate + Ammonium  (cytosol)
   Genes: lcl_NC_006958_1_prot_WP_011014022_1_951 or lcl_NC_006958_1_prot_WP_011014507_1_1599

12. Acetolactate synthase, EC 2.2.1.6
   2 Pyruvate + H+ => CO2 + (S)-2-Acetolactate  (cytosol)
   Genes: lcl_NC_006958_1_prot_WP_006286979_1_1235 or lcl_NC_006958_1_prot_WP_011013388_1_98 or (lcl_NC_006958_1_prot_WP_006286979_1_1235 and lcl_NC_006958_1_prot_WP_011014246_1_1234)

13. KARA1i
   H+ + (S)-2-Acetolactate + Nicotinamide adenine dinucleotide phosphate - reduced => (R)-2,3-Dihydroxy-3-methylbutanoate + Nicotinamide adenine dinucleotide phosphate  (cytosol)
   Genes: lcl_NC_006958_1_prot_WP_003854117_1_1236

14. Dihydroxy-acid dehydratase (2,3-dihydroxy-3-methylbutanoate), EC 4.2.1.9
   (R)-2,3-Dihydroxy-3-methylbutanoate => 3-Methyl-2-oxobutanoate + H2O  (cytosol)
   Genes: lcl_NC_006958_1_prot_WP_003854128_1_1231 or lcl_NC_006958_1_prot_WP_051090343_1_452

15. L-threonine deaminase, EC 4.3.1.19
   L-Threonine => Ammonium + 2-Oxobutanoate  (cytosol)
   Genes: lcl_NC_006958_1_prot_WP_003862033_1_2019 or lcl_NC_006958_1_prot_WP_011014022_1_951 or lcl_NC_006958_1_prot_WP_011014507_1_1599